Pathway figure: The burden of transmitted multi-drug resistance among epidemics of tuberculosis: A transmission model
Paper: The burden of transmitted multi-drug resistance among epidemics of tuberculosis: A transmission model. Emily A. Kendall, et al. Lancet Respir Med. 2015 Dec;3(12):963-972. PMC4684734, F1

Caption: This simplified schematic of the model shows progression through stages of tuberculosis infection, disease, and treatment, and shows opportunities to develop drug-resistant (DR) tuberculosis (TB) via either acquisition or transmission of resistance. The arrows labeled as pathway “A” show how drug resistance in a previously treated case may result from prior treatment, and the arrows labeled as pathway “B” show how drug resistance in a previously treated case may result from transmission of resistance (with subsequent failure of the initial course of standard treatment). MDR-TB in a previously treated case, indicated by the box with a heavy outline, can result from either acquired (pathway A) or transmitted (pathway B) resistance.Asterisks (*) indicate that transitions through these states, including possibilities for reinfection, proceed as for states of the same name to the left (denoted with daggers (†)). Not shown here, but also included in the model, are subdivisions into treatment-naïve and treatment-experienced compartments (with differing probabilities of each treatment outcome; see ), and death and spontaneous cure (either of which can occur from any active disease or treatment state).
